Reaction: NAD(P) (MNXM137) + 4alpha-hydroxymethyl-5alpha-cholest-8-en-3beta-ol (MNXM726097) + H2O (WATER) = NAD(P)H (MNXM162231) + O2 (MNXM735438) + 4alpha-methyl-5alpha-cholest-8-en-3beta-ol (MNXM736087)
Not balanced or not checked.
Compounds:
- NAD(P) (MNXM137; metacycM:NAD-P-OR-NOP), C21H25N7O14P2*, charge -1, SMILES [*]O[C@@H]1[C@H](O)[C@@H](COP(=O)([O-])OP(=O)([O-])OC[C@H]2O[C@@H]([N+]3=CC=CC(C(N)=O)=C3)[C@H](O)[C@@H]2O)O[C@H]1N1C=NC2=C(N)N=CN=C21
- 4alpha-hydroxymethyl-5alpha-cholest-8-en-3beta-ol (MNXM726097; chebi:87053), C28H48O2, charge 0, SMILES CC(C)CCC[C@@H](C)[C@H]1CC[C@H]2C3=C(CC[C@]12C)[C@@]1(C)CC[C@H](O)[C@@H](CO)[C@@H]1CC3
- H2O (WATER; mnx:WATER), H2O, charge 0, SMILES [H]O[H]
- NAD(P)H (MNXM162231; metacycM:NADH-P-OR-NOP), C21H26N7O14P2*, charge -2, SMILES [*]O[C@@H]1[C@H](O)[C@@H](COP(=O)([O-])OP(=O)([O-])OC[C@H]2O[C@@H](N3C=CCC(C(N)=O)=C3)[C@H](O)[C@@H]2O)O[C@H]1N1C=NC2=C1N=CN=C2N
- O2 (MNXM735438; chebi:15379), O2, charge 0, SMILES O=O
- 4alpha-methyl-5alpha-cholest-8-en-3beta-ol (MNXM736087; chebi:87051), C28H48O, charge 0, SMILES CC(C)CCC[C@@H](C)[C@H]1CC[C@H]2C3=C(CC[C@]12C)[C@@]1(C)CC[C@H](O)[C@@H](C)[C@@H]1CC3

The same reaction in each source database:
- ModelSEED: O2 + H+ + 4alpha-methyl-cholesta-8-enol + NADH-P-OR-NOP = H2O + 4alpha-hydroxymethyl-5alpha-cholesta-8-en-3beta-ol + NAD-P-OR-NOP

Names: RXN66-20.c; RXN66-20.e; RXN66-20.r
EC numbers: 1.14.13.72 (Transferred entry: 1.14.18.9)
Source identifiers: ModelSEED rxn26850, ModelSEED rxn26853, ModelSEED rxn26856
MetaNetX MNXR177914
